slc14a2 (ZFIN:ZDB-GENE-030131-4833)
Organism: Danio rerio
Type: Gene Ontology causal activity model

Annotated activities:
- slc14a2 acts causally upstream of or within urea transport [PMID 19279128]